Source: MetaCyc pathway diagram

Processes:
1. 4-coumarate + H2O => acetate + 4-hydroxybenzaldehyde
   catalysed by: 4-hydrobenzaldehyde synthase (inhibited by L-ascorbate); 4-hydroxybenzaldehyde synthase (needs or is activated by L-dithiothreitol)
2. a reduced [NADPH-hemoprotein reductase] + 4-hydroxybenzaldehyde + O2 => 3,4-dihydroxybenzaldehyde + H2O + an oxidized [NADPH-hemoprotein reductase]
   catalysed by: 4-hydroxybenzaldehyde monooxygenase
3. SAM + 3,4-dihydroxybenzaldehyde => SAH + vanillin + H+
   catalysed by: 3,4-dihydroxybenzaldehyde-O-methyltransferase

This is the pathway vanillin biosynthesis I

Identifier: PWY-5665
